enviPath rule Benzoyl-CoA derivative > Cyclohex-1,5-diene-1-carboxy-CoA derivative: [#8-:1]-[#6:8](=[O:9])-[c:4]1[c:3]([H])[c:2]([H])[c:7]([H])[c:6]([H])[c:5]([H])1>>[#8-:1]-[#6:8](=[O:9])-[#6:4]-1=[#6:3]-[#6:2]-[#6:7]-[#6:6]=[#6:5]-1

[#8-:1]-[#6:8](=[O:9])-[c:4]1[c:3]([H])[c:2]([H])[c:7]([H])[c:6]([H])[c:5]([H])1
[#8-:1]-[#6:8](=[O:9])-[#6:4]-1=[#6:3]-[#6:2]-[#6:7]-[#6:6]=[#6:5]-1